Data on one enzyme class from the literature (BRENDA)
Reaction: 2 thiosulfate +

Natural substrates and products:
- 2 thiosulfate + caldariellaquinone + 2 H+ <=> tetrathionate + caldariellaquinol (the physiological electron acceptor is most probably a caldariella quinone type quinone); Acidianus ambivalens [Muller 2004]
- 2 thiosulfate + ubiquinone-2 -> tetrathionate + ubiquinol-2; Acidithiobacillus sp. SH [Kanao 2020]
- thiosulfate + 6-decylubiquinone -> tetrathionate + 6-decylubiquinol (the enzyme couples sulfur compound oxidation with quinone reduction); Acidianus ambivalens [Muller 2004]

Substrates and products:
- horse heart cytochrome c is not reduced; Acidianus ambivalens [Muller 2004]
- the enzyme reduces neither ubiquinone nor horse heart cytochrome c, which serves as an electron acceptor; Acidithiobacillus ferrooxidans [Kikumoto 2013]
- tetrathionate + reduced methylene blue <=> thiosulfate + oxidized methylene blue; Acidianus ambivalens [Muller 2004]
- thiosulfate + 6-decylubiquinone -> tetrathionate + 6-decylubiquinol; Acidianus ambivalens [Muller 2004]
- thiosulfate + 6-decylubiquinone <=> tetrathionate + 6-decylubiquinol; Acidianus ambivalens [Muller 2004]
- thiosulfate + ferricyanide + H+ -> tetrathionate + ferrocyanide (when the concentration of thiosulfate is lower than 4 mM, no enzyme activity is detected); Acidithiobacillus ferrooxidans [Kikumoto 2013]
- thiosulfate + ferricyanide -> tetrathionate + ferrocyanide; Acidianus ambivalens [Muller 2004]
- thiosulfate + ferricyanide <=> tetrathionate + ferrocyanide; Acidianus ambivalens [Muller 2004]

Cofactors:
- a mixture of caldariella quinone, Sulfolobus quinone and menaquinone is non-covalently bound to the protein; Acidianus ambivalens [Muller 2004]
- does not contain heme; Acidithiobacillus ferrooxidans [Kikumoto 2013]

Activators (+):
- Sodium sulfate (the purified enzyme requires 150 mM sodium sulfate to generate maximum activity); Acidithiobacillus ferrooxidans [Kikumoto 2013]
- sulfite (the addition of sulfite (2 mM) results in the activation of the enzyme at a magnitude of 1.6fold); Acidithiobacillus ferrooxidans [Kikumoto 2013]

Inhibitors (-):
- no inhibition by sulfate or tetrathionate; Acidianus ambivalens [Muller 2004]
- Dithionite (1 mM, complete inhibition); Acidianus ambivalens [Muller 2004]
- Metabisulfite (1 mM, complete inhibition); Acidianus ambivalens [Muller 2004]
- N-ethylmaleimide (1 mM, 54% inhibition); Acidianus ambivalens [Muller 2004]
- reduced titanium citrate (1 mM, 65% inhibition); Acidianus ambivalens [Muller 2004]
- Sodium sulfate (60% reduction in enzyme activity is observed in the reaction mixture containing 200 mM sodium sulfate); Acidithiobacillus ferrooxidans [Kikumoto 2013]
- sulfite (0.005 mM, 48% inhibition, 0.05 mM, complete inhibition); Acidianus ambivalens [Muller 2004]
- sulfite (almost complete inhibition in the presence of 10 mM sulfite); Acidithiobacillus ferrooxidans [Kikumoto 2013]
- Triton X-100 (1%, complete inhibition); Acidianus ambivalens [Muller 2004]
- Zn2+ (1 mM, 37% inhibition, 5 mM, 82% inhibition); Acidianus ambivalens [Muller 2004]

Ki:
- 0.005 mM for sulfite; Acidianus ambivalens [Muller 2004]
- 0.005 mM for sulfite (pH 6.0, 80°C); Acidianus ambivalens [Muller 2004]

KM:
- 0.00587 mM for 6-decylubiquinone; Acidianus ambivalens [Muller 2004]
- 0.0059 mM for 6-decylubiquinone (80°C, pH 6.0); Acidianus ambivalens [Muller 2004]
- 15 mM for thiosulfate (native enzyme, at pH 2.5 and 70°C); Acidithiobacillus ferrooxidans [Kikumoto 2013]
- 2.6 mM for thiosulfate; Acidianus ambivalens [Muller 2004]
- 2.6 mM for thiosulfate (80°C, pH 6.0); Acidianus ambivalens [Muller 2004]
- 3.4 mM for ferricyanide; Acidianus ambivalens [Muller 2004]
- 3.4 mM for ferricyanide (80°C, pH 6.0); Acidianus ambivalens [Muller 2004]
- 8 mM for thiosulfate (recombinant enzyme, at pH 2.5 and 50°C); Acidithiobacillus ferrooxidans [Kikumoto 2013]

kcat:
- 167 s-1 for thiosulfate; Acidianus ambivalens [Muller 2004]
- 167 s-1 for thiosulfate (80°C, pH 6.0); Acidianus ambivalens [Muller 2004]

Specific activity:
- 0.05 µmol/min/mg (unpurified recombinant enzyme, at pH 2.5 and 40°C); Acidithiobacillus ferrooxidans [Kikumoto 2013]
- 0.397 µmol/min/mg (activity with decyl ubiquinone at pH 6, 92°C); Acidianus ambivalens [Muller 2004]
- 3.16 µmol/min/mg (recombinant enzyme after 63.2fold purification, at pH 2.5 and 40°C); Acidithiobacillus ferrooxidans [Kikumoto 2013]
- 397 µmol/min/mg (with 6-decylubiquinone as electron acceptor); Acidianus ambivalens [Muller 2004]
- 49.9 µmol/min/mg (with ferricyanide as electron acceptor); Acidianus ambivalens [Muller 2004]
- 73.4 µmol/min/mg (activity with ferricyanide at pH 6, 92°C); Acidianus ambivalens [Muller 2004]

Localisation:
- membrane; Acidianus ambivalens, Acidithiobacillus sp. SH [Muller 2004, Kanao 2020]

Source tissue:
- culture condition:sulfur-grown cell; Acidithiobacillus ferrooxidans [Kikumoto 2013]
- culture condition:tetrathionate-grown cell; Acidithiobacillus ferrooxidans [Kikumoto 2013]

Post-translational modification:
- glycoprotein (the larger subunit (28000 Da) appears to be glycosylated); Acidianus ambivalens [Muller 2004]
- phosphoprotein (glycosylation of subunit DoxA, i.e. beta subunit of TQO); Acidianus ambivalens [Muller 2004]

Subunits:
- x * 25000, SDS-PAGE; Acidithiobacillus ferrooxidans [Kikumoto 2013]
- x * 45971, calculated from amino acid sequence; Acidithiobacillus sp. SH [Kanao 2020]
- tetramer (alpha2,beta2, 2 * 16000 + 2 * 28000, SDS-PAGE); Acidianus ambivalens [Muller 2004]
- tetramer (alpha2,beta2, 2 * 20400 + 2 * 18700, deduced from nucleotide sequence); Acidianus ambivalens [Muller 2004]
- tetramer (alpha2beta2, the 28000 Da subunit and the 16000 Da subunit are identical to to DoxA and DoxD from Acidianus ambivalens quinol:oxygen oxidoreductase, 2 * 16000 + 2 * 28000, SDS-PAGE); Acidianus ambivalens [Muller 2004]

Molecular weight:
- 102000 Da (gel filtration); Acidianus ambivalens [Muller 2004]
- 16000 Da (alpha2,beta2, 2 * 16000 + 2 * 28000, SDS-PAGE); Acidianus ambivalens [Muller 2004]
- 16000 Da (alpha2beta2, the 28000 Da subunit and the 16000 Da subunit are identical to to DoxA and DoxD from Acidianus ambivalens quinol:oxygen oxidoreductase, 2 * 16000 + 2 * 28000, SDS-PAGE); Acidianus ambivalens [Muller 2004]
- 18700 Da (alpha2,beta2, 2 * 20400 + 2 * 18700, deduced from nucleotide sequence); Acidianus ambivalens [Muller 2004]
- 20400 Da (alpha2,beta2, 2 * 20400 + 2 * 18700, deduced from nucleotide sequence); Acidianus ambivalens [Muller 2004]
- 25000 Da (x * 25000, SDS-PAGE); Acidithiobacillus ferrooxidans [Kikumoto 2013]
- 28000 Da (alpha2,beta2, 2 * 16000 + 2 * 28000, SDS-PAGE); Acidianus ambivalens [Muller 2004]
- 28000 Da (alpha2beta2, the 28000 Da subunit and the 16000 Da subunit are identical to to DoxA and DoxD from Acidianus ambivalens quinol:oxygen oxidoreductase, 2 * 16000 + 2 * 28000, SDS-PAGE); Acidianus ambivalens [Muller 2004]

pH optimum:
- 2.5 (native and recombinant enzyme); Acidithiobacillus ferrooxidans [Kikumoto 2013]
- 4.5-5; Acidianus ambivalens [Muller 2004]
- 5; Acidianus ambivalens [Muller 2004]

pH range:
- 2-3 (the native enzyme shows about 35% activity at pH 2.0 and 20% activity at pH 3.0, the recombinant enzyme shows about 80% activity at pH 2.0 and about 35% activity at pH 3.0); Acidithiobacillus ferrooxidans [Kikumoto 2013]
- 3.5-6.8 (approx. 55% of maximal activity at pH 3.5, approx. 22% of maximal activity at pH 6.5); Acidianus ambivalens [Muller 2004]
- 4.5-5.5 (pH 4.5: about 70% of maximal activity, pH 5.5: about 35% of maximal activity); Acidianus ambivalens [Muller 2004]

Temperature optimum:
- 20-92 °C (increasing activity is observed in the range between 20 and 92°C, a maximum is not observed because of technical reasons); Acidianus ambivalens [Muller 2004]
- 50 °C (recombinant enzyme); Acidithiobacillus ferrooxidans [Kikumoto 2013]
- 70 °C (native enzyme); Acidithiobacillus ferrooxidans [Kikumoto 2013]

Temperature range:
- 20-92 °C (increasing activity is observed in the range between 20 and 92°C, a maximum is not observed because of technical reasons); Acidianus ambivalens [Muller 2004]

Cloning:
- expressed in Escherichia coli BL21(DE3) cells; Acidithiobacillus ferrooxidans [Kikumoto 2013]

Purification:
- affinity matrix HR 5/5 column chromatography, matrices based on cytochrome c immobilized on crosslinked triazine (2,4,6-tris(aminoethylamine)-1,3,5-triazine), cytochrome c immobilized on Silasorb-amine with carbodiimide activation and cytochrome c immobilized on Sepharose CL-4B; Acidithiobacillus ferrooxidans [Janiczek 2005]
- ammonium sulfate precipitation, CM-650M column chromatography, butyl-650M column chromatography, and TSKgel G3000 gel filtration; Acidithiobacillus ferrooxidans [Kikumoto 2013]
- solubilization, Q-Sepharose, hydroxylapatite, DEAE-Sepharose; Acidianus ambivalens [Muller 2004]

Enzyme: EC 1.8.5.2: thiosulfate dehydrogenase (quinone).
Synonyms: tetrathionate-forming thiosulfate dehydrogenase, thiosulfate oxidoreductase, thiosulfate oxidoreductase tetrathionate-forming, thiosulfate:quinone oxidoreductase, thiosulphate:quinone oxidoreductase, TQO, TSD
BRENDA pathways: non-pathway related
KEGG pathways: Microbial metabolism in diverse environments; Sulfur metabolism
MetaCyc pathways: thiosulfate oxidation II (via tetrathionate)
Protein:
- Acidithiobacillus ferrooxidans, Acidithiobacillus ferrooxidans CCM 4253 [Janiczek 2005, Kikumoto 2013]
- A0A2I1DKH9 (previously identified as Acidithiobacillus thiooxidans); Acidithiobacillus sp. SH [Kanao 2020]
- doxA (P97224), doxD (P97207); Acidianus ambivalens [Muller 2004]
Names used:
- B1757_09800; Acidithiobacillus sp. SH [Kanao 2020]
- tetrathionate-forming thiosulfate dehydrogenase; Acidithiobacillus ferrooxidans [Kikumoto 2013]
- thiosulfate oxidoreductase; Acidianus ambivalens [Muller 2004]
- thiosulfate oxidoreductase tetrathionate-forming; Acidianus ambivalens [Muller 2004]
- thiosulfate:quinone oxidoreductase; Acidianus ambivalens, Acidithiobacillus sp. SH [Muller 2004, Kanao 2020]
- thiosulphate:quinone oxidoreductase; Acidianus ambivalens [Muller 2004]
- TQO; Acidianus ambivalens, Acidithiobacillus sp. SH [Muller 2004, Kanao 2020]
- TSD; Acidithiobacillus ferrooxidans [Kikumoto 2013]

References:
[Muller 2004] Muller, F.H.; Bandeiras, T.M.; Urich, T.; Teixeira, M.; Gomes, C.M.; Kletzin, A. Coupling of the pathway of sulphur oxidation to dioxygen reduction: characterization of a novel membrane-bound thiosulphate:quinone oxidoreductase (2004), Mol. Microbiol., 53, 1147-1160.
[Janiczek 2005] Janiczek, O.; Pokorna, B.; Zemanova, J.; Mandl, M. Use of immobilized cytochrome c as a ligand for affinity chromatography of thiosulfate dehydrogenase from Acidithiobacillus ferrooxidans (2005), J. Biotechnol., 117, 293-298.
[Kikumoto 2013] Kikumoto, M.; Nogami, S.; Kanao, T.; Takada, J.; Kamimura, K. Tetrathionate-forming thiosulfate dehydrogenase from the acidophilic, chemolithoautotrophic bacterium Acidithiobacillus ferrooxidans (2013), Appl. Environ. Microbiol., 79, 113-120.
[Kanao 2020] Kanao, T.; Sharmin, S.; Tokuhisa, M.; Otsuki, M.; Kamimura, K. Identification of a gene encoding a novel thiosulfate quinone oxidoreductase in marine Acidithiobacillus sp. strain SH (2020), Res. Microbiol., 171, 281-286 .